A biochemical reaction

Equation
(2R,3R)-Flavan-3-ol + 2 NADP+ <=> Anthocyanidin with a 3-hydroxy group + 2 NADPH + H+

Compounds
* NADPH (C00005, C21H30N7O17P3)
* NADP+ (C00006, C21H29N7O17P3)
* H+ (C00080, H)
* Anthocyanidin with a 3-hydroxy group (C21381, C15H11O2)
* (2R,3R)-Flavan-3-ol (C22577, C15H14O2)

Substrate-product pairs
* Anthocyanidin with a 3-hydroxy group / (2R,3R)-Flavan-3-ol (RC01553)

The reaction described above: (2R,3R)-flavan-3-ol:NADP+ 3,4-oxidoreductase
KEGG reaction R07352

Enzymes
* anthocyanidin reductase [(2R,3R)-flavan-3-ol-forming] (EC 1.3.1.77)

Orthologs
* anthocyanidin reductase (ANR, K08695): Arabidopsis BAN

Cross-references
* RHEA: 11647
